# EBF1 (EBF transcription factor 1)

Organism: Homo sapiens
Source: OmniPath curated transcription factor targets

Targets, with the resources that list them (693):
- UPK1B: ENCODE-distal
- MVP: ENCODE-proximal
- UPF2: ENCODE-proximal
- ANXA3: ENCODE-distal
- TMEM79: ENCODE-distal
- COL1A2: ENCODE-distal
- DDB2: ENCODE-proximal
- EHF: ENCODE-distal
- BLNK: DoRothEA, ENCODE-distal, ReMap
- AKAP14: ENCODE-proximal
- SULT2B1: ENCODE-distal
- C1orf122: ENCODE-distal
- DSG1: ENCODE-distal
- CLEC16A: DoRothEA, ENCODE-proximal, ReMap
- CSHL1: ENCODE-proximal
- UBA3: ENCODE-proximal
- CRTAM: ENCODE-distal
- STX10: ENCODE-proximal
- CLCA2: ENCODE-distal
- ARPC1A: ENCODE-distal
- PALLD: ENCODE-distal
- SERPINB13: ENCODE-distal
- IL20RB: ENCODE-distal
- SEMA6A: ENCODE-proximal
- SLC16A14: ENCODE-distal
- CXCR3: ENCODE-distal
- TPCN2: ENCODE-proximal
- BCAS4: DoRothEA, ENCODE-distal, ReMap
- HCAR2: ENCODE-distal
- CD82: DoRothEA, ENCODE-proximal, ReMap
- TSPOAP1: ENCODE-proximal
- TNFRSF13B: ENCODE-proximal
- C1orf74: ENCODE-distal
- SULF2: ENCODE-distal
- HLA-DMB: ENCODE-distal
- CRCT1: ENCODE-distal
- DPEP1: ENCODE-distal
- UPK2: ENCODE-distal
- UPP1: ENCODE-proximal
- PGK1: ENCODE-distal
- ASAH1: ENCODE-proximal
- GFI1: CollecTRI, ENCODE-distal, NTNU.Curated; PMID 24068669
- BPGM: ENCODE-proximal
- EVL: DoRothEA, ENCODE-distal, ENCODE-proximal, ReMap
- CREB3: ENCODE-proximal
- FAT1: ENCODE-distal
- TMEM268: ENCODE-proximal
- PTHLH: ENCODE-distal
- RPL7: ENCODE-distal
- SNHG12: ENCODE-proximal
- HLA-DMA: ENCODE-distal
- KRT14: ENCODE-distal
- TFAP2C: ENCODE-distal
- KRT4: ENCODE-distal
- CFLAR (CASP8 and FADD like apoptosis regulator): DoRothEA, ENCODE-proximal, ReMap
- SERPINB5: ENCODE-distal
- SLC17A9 (solute carrier family 17 member 9): ENCODE-proximal
- TMEM230: ENCODE-proximal
- USP20: ENCODE-distal
- NDUFAF3: ENCODE-proximal
- IKZF2: ENCODE-distal
- NUCLEOLIN: ENCODE-distal
- BIN2: ENCODE-distal, ENCODE-proximal
- RHOV: ENCODE-proximal
- FABP6: ENCODE-distal
- APP: ENCODE-distal
- ACP5: ENCODE-proximal
- SMAGP: ENCODE-distal
- NOTUM: ENCODE-distal
- SEC24A: ENCODE-proximal
- A2ML1: ENCODE-distal
- ALPK1: ENCODE-proximal
- ANXA8L1: ENCODE-distal
- TRIM69: ENCODE-distal
- CD19 (CD19 molecule): CollecTRI, ENCODE-distal, ExTRI, GEREDB; PMID 10698309, 15544702
- TNFRSF6B: ENCODE-distal
- FLG: ENCODE-distal
- ST3GAL1: DoRothEA, ENCODE-distal, ReMap
- FBXW7: ENCODE-distal
- RFFL: ENCODE-proximal
- TMEM138: ENCODE-proximal
- CRYBG1: ENCODE-distal
- PTPN6: DoRothEA, ENCODE-proximal, ReMap
- TMEM154: ENCODE-distal
- KRT18: ENCODE-distal
- VSIR: ENCODE-proximal
- CASP6: ENCODE-proximal
- LRRC32: ENCODE-proximal
- TMEM37: ENCODE-proximal
- NRXN3: ENCODE-proximal
- CA2: ENCODE-distal
- LCP1: ENCODE-distal
- RNF215: ENCODE-proximal
- LYSMD2: ENCODE-proximal
- ALDH3B2: ENCODE-distal
- GPR183: ENCODE-distal
- IL13: ENCODE-proximal
- SH2B3 (SH2B adaptor protein 3): DoRothEA, ENCODE-proximal, ReMap
- RBM47: DoRothEA, ENCODE-proximal, HOCOMOCO, ReMap
- NEUROG2: ENCODE-proximal
- P2RY2 (purinergic receptor P2Y2): ENCODE-distal
- FRMD6: ENCODE-distal
- KRT31: ENCODE-distal
- AKAP12: ENCODE-proximal
- FANCA (FA complementation group A): ENCODE-distal
- HVCN1: ENCODE-distal
- DUOXA1: ENCODE-distal
- CPNE5: ENCODE-distal
- SLC39A5: ENCODE-distal
- SH3GLB1: ENCODE-proximal
- LIPG: ENCODE-distal
- SELENOI: ENCODE-proximal
- CD37: ENCODE-distal, ENCODE-proximal
- TNFRSF14: ENCODE-proximal
- IL4: ENCODE-proximal
- R3HCC1: ENCODE-proximal
- SERPINB3: ENCODE-distal
- ST14: ENCODE-distal
- ARHGAP32 (Rho GTPase activating protein 32): ENCODE-distal
- TP63: ENCODE-distal
- IL21R: DoRothEA, ENCODE-distal, ENCODE-proximal, ReMap
- ADARB2: DoRothEA, ENCODE-proximal, ReMap
- ALOX5AP: ENCODE-distal
- CLDN1: ENCODE-distal
- PPAN: ENCODE-proximal
- TSPAN14: DoRothEA, ENCODE-distal, ReMap
- MZT2B: ENCODE-distal
- CD83 (CD83 molecule): ENCODE-proximal
- TBC1D1: DoRothEA, ENCODE-proximal, ReMap
- MYO1G: ENCODE-proximal
- MX2: ENCODE-proximal
- LAT: ENCODE-distal
- GATA3: CollecTRI, ENCODE-distal, ExTRI, NTNU.Curated; PMID 23684985
- TUBA8: ENCODE-proximal
- C19orf33: ENCODE-distal
- AIRIM (AFG2 interacting ribosome maturation factor): ENCODE-proximal
- POLR2J3 (RNA polymerase II subunit J3): ENCODE-distal
- IKZF3 (IKAROS family zinc finger 3): ENCODE-distal
- CAPG: ENCODE-distal
- FERMT1: ENCODE-distal
- IER2: ENCODE-proximal
- FBXO46: ENCODE-proximal
- NCOA3: ENCODE-distal
- VPREB1: CollecTRI, DoRothEA, ExTRI, ORegAnno, PAZAR; PMID 11994467, 9252117, 12606779
- KCNN3: DoRothEA, ENCODE-proximal, ReMap
- NECTIN4: ENCODE-distal
- CEACAM21: ENCODE-distal
- TMEM42: ENCODE-proximal
- ARHGEF25: ENCODE-distal
- THBS1: ENCODE-distal
- RGS3: DoRothEA, ENCODE-proximal, ReMap
- KRT19: ENCODE-distal
- FCMR: ENCODE-proximal
- TRAF3: ENCODE-distal
- TMEM40: ENCODE-distal
- OFD1 (OFD1 centriole and centriolar satellite protein): ENCODE-distal
- GRHL3: ENCODE-distal
- IRF5: ENCODE-proximal
- CLDN14: ENCODE-proximal
- ST6GAL1: DoRothEA, ENCODE-proximal, ReMap
- CDC25A: ENCODE-proximal
- SPDEF: ENCODE-distal
- RAET1L: ENCODE-distal
- CALML3 (calmodulin like 3): ENCODE-distal
- LNPEP (leucyl and cystinyl aminopeptidase): ENCODE-proximal
- ATP6V0D1: ENCODE-distal
- KLK7 (kallikrein related peptidase 7): ENCODE-distal
- SKAP1: ENCODE-distal
- CEACAM5: ENCODE-distal
- GPR18: ENCODE-distal
- RFX5: ENCODE-proximal
- MAP4K1: ENCODE-distal, ENCODE-proximal
- AREG (amphiregulin): ENCODE-distal
- TXNDC11: DoRothEA, ENCODE-proximal, ReMap
- CRYZL1 (crystallin zeta like 1): ENCODE-distal
- NADK: ENCODE-proximal
- CD7: ENCODE-distal
- ITGAX: ENCODE-distal
- AHNAK (AHNAK nucleoprotein): ENCODE-proximal
- SIAH2 (siah E3 ubiquitin protein ligase 2): ENCODE-proximal
- SOX18: ENCODE-proximal
- DSC2 (desmocollin 2): ENCODE-distal
- DEGS2: ENCODE-distal
- NIBAN3: ENCODE-distal, ENCODE-proximal
- ADTRP: ENCODE-distal
- GJB4: ENCODE-distal
- NHLRC2: ENCODE-proximal
- ABCD2: ENCODE-distal
- KLC3: ENCODE-distal
- LDHA: ENCODE-distal
- NONO: ENCODE-distal
- HCFC2: ENCODE-proximal
- TCEA2: ENCODE-proximal
- HLA-DQA2: ENCODE-distal
- SULT2A1: ENCODE-distal
- KLK5: ENCODE-distal
- KRT16: ENCODE-distal
- SDR42E1 (short chain dehydrogenase/reductase family 42E, member 1): ENCODE-distal
- KRT1: ENCODE-distal
- PRRT2: ENCODE-proximal
- HLA-DRA: ENCODE-distal
- IFI30 (IFI30 lysosomal thiol reductase): ENCODE-proximal
- STARD13: ARACNe-GTEx, DoRothEA, ENCODE-distal, ENCODE-proximal, ReMap
- XG (Xg glycoprotein (Xg blood group)): ENCODE-distal
- RSPH1: ENCODE-distal
- NEK6: DoRothEA, ENCODE-distal, ENCODE-proximal, ReMap
- YDJC: ENCODE-proximal
- RASAL3: ENCODE-distal
- C1orf116: ENCODE-distal
- ERBB3: ENCODE-distal
- NPNT: ENCODE-distal
- LAT2: DoRothEA, ENCODE-proximal, ReMap
- AKAP11: ENCODE-proximal
- RFTN1: ARACNe-GTEx, DoRothEA, ENCODE-proximal, ReMap
- TBX21: ENCODE-distal
- FCER2: ENCODE-distal, ENCODE-proximal
- ASCL1: ENCODE-distal
- S1PR4: ENCODE-proximal
- CORO1A: ENCODE-distal
- C16orf54: ENCODE-distal, ENCODE-proximal
- SYTL3: ENCODE-proximal
- PTPN13 (protein tyrosine phosphatase non-receptor type 13): ENCODE-proximal
- LRWD1: ENCODE-distal
- SRCAP: ENCODE-distal
- CSRNP1: ENCODE-proximal
- ARL6IP5: ENCODE-proximal
- CDC73: ENCODE-proximal
- MCCC1: ENCODE-proximal
- BATF: DoRothEA, ENCODE-proximal, ReMap
- INTS3: ENCODE-proximal
- PIK3AP1: DoRothEA, ENCODE-distal, ReMap
- SERINC2: ENCODE-distal
- ATF5: CollecTRI, DoRothEA, ExTRI, TRRUST; PMID 20423929
- TIFA: ENCODE-proximal
- HLA-DPA1: ENCODE-distal
- FMN1: ENCODE-distal
- PPP1R13B: ENCODE-distal
- KRT80: ENCODE-distal
- IDI1: ENCODE-proximal
- CACNG4: ENCODE-distal
- MMRN2: ENCODE-distal
- IGFLR1: ENCODE-distal
- GCLC: ENCODE-distal
- ALDH1A3: ENCODE-distal
- SLC44A2: ENCODE-proximal
- PTPN2: ENCODE-proximal
- ARHGEF7: ENCODE-proximal
- AQP3: ENCODE-distal
- FTH1: ENCODE-proximal
- PGLS: ENCODE-proximal
- ZC3H7A: ENCODE-distal
- TRIM37: ENCODE-distal
- DRAM2: ENCODE-distal
- BHLHE40: DoRothEA, ENCODE-proximal, ReMap
- C2orf42 (chromosome 2 open reading frame 42): ENCODE-proximal
- SCEL: ENCODE-distal
- DARS1: ENCODE-distal
- SERPINB7 (serpin family B member 7): ENCODE-distal
- TMEM134: ENCODE-distal
- DENND1C: ENCODE-distal
- CHD6: ENCODE-distal
- SH2D4B: ENCODE-proximal
- GJB3: ENCODE-distal
- B3GAT3: ENCODE-proximal
- HSH2D (hematopoietic SH2 domain containing): ENCODE-distal
- PARP2: ENCODE-proximal
- GSTM4: ENCODE-proximal
- DMKN (dermokine): ENCODE-distal
- TMEM150C: ENCODE-distal
- CD70: ENCODE-distal, ENCODE-proximal
- RBM38: ENCODE-proximal
- PMVK: ENCODE-proximal
- CENPM: ENCODE-distal, ENCODE-proximal
- OSCP1: ENCODE-proximal
- TLN1: ENCODE-proximal
- GSDME: DoRothEA, ENCODE-distal, ReMap
- CIITA: DoRothEA, ENCODE-distal, ENCODE-proximal, ReMap
- SERPINE2: ENCODE-distal
- MKNK2: DoRothEA, ENCODE-proximal, ReMap
- APOBEC3H: ENCODE-distal
- ITGAL: ENCODE-distal, ENCODE-proximal
- BCAS1 (brain enriched myelin associated protein 1): ENCODE-distal
- IL12RB1: ENCODE-distal
- INHBB: ENCODE-distal
- CLIC4: ENCODE-proximal
- SCIMP: ENCODE-proximal
- PXMP4 (peroxisomal membrane protein 4): ENCODE-proximal
- SEPTIN9: DoRothEA, ENCODE-proximal, ReMap
- RAD52: ENCODE-proximal
- SLC35B2: ENCODE-proximal
- FAM25C: ENCODE-distal
- AURKB: ENCODE-distal
- SLC7A8 (solute carrier family 7 member 8): ENCODE-distal
- BCL2L10: ENCODE-proximal
- FGR: DoRothEA, ENCODE-proximal, ReMap
- LTB4R2: ENCODE-distal
- POLD4: ENCODE-proximal
- SP140: ENCODE-distal
- TLR6: ENCODE-distal
- SPG21: ENCODE-proximal
- HOXC5: ENCODE-distal
- PIK3R6: DoRothEA, ENCODE-proximal, ReMap
- TACSTD2: ENCODE-distal
- STX17: ENCODE-distal
- DMRT2: ENCODE-distal
- TGM1: ENCODE-distal
- MYH9: DoRothEA, ENCODE-proximal, ReMap
- PROM2: ENCODE-distal
- KLK9: ENCODE-distal
- CAPN8: ENCODE-distal
- ARHGEF1: ENCODE-proximal
- MYBPH: ENCODE-proximal
- MRPL34: ENCODE-proximal
- SSH1: ENCODE-distal
- FGFR3: ENCODE-distal
- IL7: ENCODE-proximal
- MLEC: ENCODE-proximal
- DSC1: ENCODE-distal
- KRT6C: ENCODE-distal
- OPTN: ENCODE-distal
- RAB8A: ENCODE-proximal
- C5AR1: ENCODE-proximal
- PSTPIP1: DoRothEA, ENCODE-distal, ReMap
- ARID5A: ENCODE-proximal
- TANC2 (tetratricopeptide repeat, ankyrin repeat and coiled-coil containing 2): ENCODE-distal
- GPER1: ENCODE-proximal
- NTMT1: ENCODE-distal
- DUSP22: DoRothEA, ENCODE-proximal, ReMap
- DDX17: ENCODE-distal
- LSP1: ENCODE-proximal
- CD22: ENCODE-distal
- MYL2: ENCODE-distal
- AMZ1 (archaelysin family metallopeptidase 1): ENCODE-distal
- EPGN: ENCODE-distal
- TRPV2: ENCODE-proximal
- ENTPD1: ENCODE-distal
- CLEC17A: ENCODE-distal, ENCODE-proximal
- ICOS (inducible T cell costimulator): ENCODE-distal
- DYNC1H1: ENCODE-distal
- HOXB9: ENCODE-distal
- KRT13: ENCODE-distal
- KIAA0930: ENCODE-distal
- FGFBP1: ENCODE-distal
- RHOH: DoRothEA, ENCODE-distal, ReMap
- JUNB: ENCODE-proximal
- PYGL: ENCODE-distal
- ITGB1BP1 (integrin subunit beta 1 binding protein 1): ENCODE-distal
- P2RY10 (P2Y receptor family member 10): ENCODE-distal
- LAPTM5: DoRothEA, ENCODE-proximal, ReMap
- RTEL1: ENCODE-distal
- ZBTB32: ENCODE-distal
- CCR10 (C-C motif chemokine receptor 10): ENCODE-distal
- DOT1L: ENCODE-proximal
- CELF2: ENCODE-distal
- MEF2D: DoRothEA, ENCODE-proximal, ReMap
- SIPA1: ENCODE-proximal
- AFAP1L2: ENCODE-distal
- FCHO1: ENCODE-proximal
- SLC35D4: DoRothEA, ENCODE-distal, ReMap
- SMARCE1: ENCODE-distal
- TMEM130: ENCODE-proximal
- KLF6 (KLF transcription factor 6): ENCODE-distal
- CSTA: ENCODE-distal
- GNA15: ENCODE-distal
- TDRD1 (tudor domain containing 1): ENCODE-distal
- GHRL: ENCODE-proximal
- RAPGEFL1: ENCODE-distal
- ANO1: ENCODE-distal
- PIK3CD: ENCODE-proximal
- MYO1B: ENCODE-distal
- RPS11: ENCODE-proximal
- TSPAN12: ENCODE-proximal
- CTSZ: ENCODE-proximal
- TSPO: ENCODE-distal
- AGPAT3: DoRothEA, ENCODE-proximal, ReMap
- DSG3: ENCODE-distal
- CCL3 (C-C motif chemokine ligand 3): ENCODE-proximal
- TRPV3: ENCODE-proximal
- ALOX15B: ENCODE-distal
- CCDC102A: ENCODE-proximal
- SPN: ENCODE-distal, ENCODE-proximal
- POC1B: ENCODE-distal
- MYH14: ENCODE-distal
- PLA1A: ENCODE-distal, ENCODE-proximal
- MSL3: ENCODE-proximal
- YTHDF2: ENCODE-proximal
- WNT7A: ENCODE-distal
- GUCY1A1: ENCODE-proximal
- ACKR3: ARACNe-GTEx, DoRothEA, ENCODE-proximal, ReMap
- PTPRC: ENCODE-distal
- PAGR1: ENCODE-proximal
- SLC15A4: DoRothEA, ENCODE-proximal, ReMap
- PMEPA1: DoRothEA, ENCODE-distal, HOCOMOCO, JASPAR, ReMap
- RUNX1: DoRothEA, ENCODE-proximal, ReMap
- NFATC4: ENCODE-proximal
- MS4A1: ENCODE-distal, ENCODE-proximal
- JPT1: ENCODE-distal
- SHH (sonic hedgehog signaling molecule): ENCODE-distal
- TNFRSF17: ENCODE-distal
- AGR3: ENCODE-distal
- TTC39A: ENCODE-distal
- ITGB7: ENCODE-distal
- CCDC88B: ENCODE-proximal
- DENND2D: ENCODE-distal
- ADIRF: ENCODE-distal
- MAP2K3: ENCODE-proximal
- CD79A: CollecTRI, ENCODE-distal, ENCODE-proximal, ExTRI, GEREDB; PMID 10698309, 12446773, 15361869, 15544702, 20385820, 7542362, 8491377, 8497258
- EPS15L1: ENCODE-distal
- PARP14 (poly(ADP-ribose) polymerase family member 14): ENCODE-distal
- KRT17 (keratin 17): ENCODE-distal
- HLA-DRB1 (major histocompatibility complex, class II, DR beta 1): ENCODE-distal
- AGR2: ENCODE-distal
- GRAP2: ENCODE-distal, ENCODE-proximal
- EEF1A1: ENCODE-proximal
- LIMK2: ENCODE-distal
- SELPLG: ENCODE-proximal
- MOB3A: DoRothEA, ENCODE-proximal, ReMap
- CD40: ENCODE-proximal
- DYNLL2 (dynein light chain LC8-type 2): ENCODE-distal
- NLRC5 (NLR family CARD domain containing 5): DoRothEA, ENCODE-proximal, ReMap
- TMC8: ENCODE-proximal
- PRNP: ENCODE-distal
- SLC13A3: ENCODE-distal
- MGLL: DoRothEA, ENCODE-distal, ReMap
- ABI3: ENCODE-proximal
- RUBCNL: ENCODE-distal
- EIF3K (eukaryotic translation initiation factor 3 subunit K): ENCODE-proximal
- CEACAM6: ENCODE-distal
- S1PR2: ENCODE-proximal
- DUOX1: ENCODE-distal
- NTPCR: ENCODE-proximal
- KLK8: ENCODE-distal
- ZNF267: ENCODE-proximal
- DUSP12: ENCODE-proximal
- SERPINB2: ENCODE-distal
- LGALS7B: ENCODE-distal
- TPP1: ENCODE-proximal
- IL16: ARACNe-GTEx, DoRothEA, ENCODE-proximal, ReMap
- SULT1A4: ENCODE-distal
- SLAMF1: ENCODE-proximal
- LRPPRC: ENCODE-distal
- WWOX: ENCODE-distal
- PIK3CD-AS1: ENCODE-proximal
- NAV2: DoRothEA, ENCODE-proximal, HOCOMOCO, JASPAR, ReMap
- CYP1B1: ENCODE-distal
- RUNX3: ENCODE-distal, ENCODE-proximal
- IFNA2: ENCODE-proximal
- TRMT1: ENCODE-proximal
- POMP: ENCODE-proximal
- DANCR: ENCODE-proximal
- TSPYL6: ENCODE-distal
- PTAFR: ENCODE-proximal
- TNFRSF13C: ENCODE-distal, ENCODE-proximal
- PILRA: ENCODE-proximal
- SLC2A5: ENCODE-distal, ENCODE-proximal
- KLK10: ENCODE-distal
- CCDC28B: ENCODE-distal
- RCL1: ENCODE-distal
- CYB561A3: ENCODE-distal
- FYN: ARACNe-GTEx, DoRothEA, ENCODE-proximal, ReMap
- TIMM44: ENCODE-proximal
- GRK3: ENCODE-proximal
- CLLU1: ENCODE-distal
- AFTPH: ENCODE-distal
- CD44: ENCODE-distal
- LTO1: ENCODE-proximal
- BCLAF1: ENCODE-distal
- CD59: ENCODE-distal
- IFIT1 (interferon induced protein with tetratricopeptide repeats 1): ENCODE-distal
- ZC3H12D: DoRothEA, ENCODE-proximal, ReMap
- CHI3L2: ENCODE-distal, ENCODE-proximal
- PLCG2: DoRothEA, ENCODE-distal, ReMap
- TMEM119: ENCODE-distal
- LAMP3: ENCODE-proximal
- MRPL38: ENCODE-proximal
- IRF4: DoRothEA, ENCODE-distal, ReMap
- MAD1L1: DoRothEA, ENCODE-distal, ReMap
- CRY2: ENCODE-proximal
- EBI3: ENCODE-distal, ENCODE-proximal
- NKG7: ENCODE-distal
- IQCE (IQ motif containing E): ENCODE-distal
- KRT222: ENCODE-distal
- BCL2A1: ENCODE-distal
- DHX35: ENCODE-proximal
- CAP1: ENCODE-distal
- KLF1: ENCODE-distal
- CXCR1: ENCODE-distal
- RDX: ENCODE-distal
- CDKL1: ENCODE-distal
- TLR10 (toll like receptor 10): ENCODE-distal
- DUSP2: ENCODE-proximal
- PITPNB: ENCODE-proximal
- HCST (hematopoietic cell signal transducer): ENCODE-distal
- GJB5: ENCODE-distal
- SLC1A1: ENCODE-proximal
- LSR: ENCODE-distal
- GPR87: ENCODE-distal
- EMID1: ENCODE-proximal
- RARA: DoRothEA, ENCODE-proximal, ReMap
- LAMB3: ENCODE-distal
- PPP1R18: ENCODE-proximal
- CCR7: DoRothEA, ENCODE-distal, ENCODE-proximal, ReMap
- CCDC69: ENCODE-proximal
- COL9A2: ENCODE-distal
- SLC3A2: ENCODE-proximal
- ELL3: ENCODE-proximal
- IL23R: ENCODE-distal
- MDFI: ENCODE-distal
- CYB561: ENCODE-distal
- FAHD2B: ENCODE-distal
- SCD: ENCODE-proximal
- PERP: ENCODE-distal
- IRF2: ENCODE-distal
- RNF43: ENCODE-proximal
- KLK11: ENCODE-distal
- MS4A15: ENCODE-proximal
- GSDMA: ENCODE-distal
- THBS2: ENCODE-distal
- EPS8L2: ENCODE-distal
- RPS6KA1: ENCODE-proximal
- OR14I1: ENCODE-proximal
- PPP1R13L: ENCODE-distal
- PPM1M: ENCODE-proximal
- GPR55: ENCODE-distal
- DNAI2: ENCODE-proximal
- LIPH: ENCODE-proximal
- RAB38: ENCODE-proximal
- NCR2: ENCODE-proximal
- PLEKHS1 (pleckstrin homology domain containing S1): ENCODE-distal
- SBSN: ENCODE-distal
- CHL1: ENCODE-distal
- NXNL2: ENCODE-distal
- ITGB4: ENCODE-distal
- IL6ST: ENCODE-proximal
- BAX: ENCODE-proximal
- KCNAB2 (potassium voltage-gated channel subfamily A regulatory beta subunit 2): DoRothEA, ENCODE-proximal, ReMap
- MARCKSL1 (MARCKS like 1): ENCODE-proximal
- CLNK (cytokine dependent hematopoietic cell linker): ENCODE-distal
- JUP: ENCODE-distal
- CBFA2T3 (CBFA2/RUNX1 partner transcriptional co-repressor 3): DoRothEA, ENCODE-proximal, ReMap
- DSC3: ENCODE-distal
- HLA-DQB1: ENCODE-distal
- CALML5: ENCODE-distal
- SASH3: DoRothEA, ENCODE-proximal, ReMap
- LCN2: ENCODE-distal
- SPIB (Spi-B transcription factor): ENCODE-distal
- ST8SIA4: ENCODE-proximal
- ETFA: ENCODE-proximal
- CD79B: CollecTRI, ENCODE-distal, ENCODE-proximal, ExTRI, GEREDB; PMID 9858563
- DLK2: ENCODE-distal
- TRIM38: ENCODE-proximal
- DENND3: ARACNe-GTEx, DoRothEA, ENCODE-proximal, HOCOMOCO, ReMap
- HMSD (histocompatibility minor serpin domain containing): ENCODE-distal
- ST6GALNAC2 (ST6 N-acetylgalactosaminide alpha-2,6-sialyltransferase 2): ENCODE-distal
- CCDC146: ENCODE-proximal
- ANKRD30BL: ENCODE-proximal
- CCR6: DoRothEA, ENCODE-proximal, ReMap
- KRTDAP: ENCODE-distal
- KRT15: ENCODE-distal
- IRX4: ENCODE-distal
- UPK3BL1: ENCODE-distal
- CA12: ENCODE-distal
- PRMT1: ENCODE-distal, ENCODE-proximal
- HLA-DPB1: ENCODE-distal
- LYPD5: ENCODE-distal
- POU2F2 (POU class 2 homeobox 2): DoRothEA, ENCODE-distal, ENCODE-proximal, ReMap
- GAS7: DoRothEA, ENCODE-distal, ReMap
- IGFL3: ENCODE-distal
- LAMC2: ENCODE-distal
- NFKBIE: ENCODE-proximal
- NCF4: ENCODE-proximal
- CTTN: ENCODE-distal
- PARD6B: ENCODE-distal
- KLK6: ENCODE-distal
- KRT5: ENCODE-distal
- PGCKA1: ENCODE-distal
- SEMA3C: ENCODE-distal
- AIG1: ENCODE-distal
- TTI2: ENCODE-proximal
- SIDT1: ENCODE-proximal
- IFIT3 (interferon induced protein with tetratricopeptide repeats 3): ENCODE-proximal
- STRIP2: ENCODE-distal
- TFCP2L1: ENCODE-distal
- CCDC107: ENCODE-proximal
- ADRB2: ENCODE-distal
- IZUMO4: ENCODE-proximal
- PLEK: DoRothEA, ENCODE-distal, ReMap
- RASSF2: DoRothEA, ENCODE-proximal, ReMap
- TOR4A (torsin family 4 member A): ENCODE-proximal
- FUT8: ENCODE-distal
- DOK3: ENCODE-proximal
- FGD2: ENCODE-distal
- GREB1: ENCODE-distal
- PRPSAP2: ENCODE-proximal
- CNFN (cornifelin): ENCODE-distal
- TRPM4: ENCODE-distal
- FXYD3: ENCODE-distal
- IFI27: ENCODE-distal
- PRR15L: ENCODE-distal
- TLR7: ENCODE-distal
- MAP3K5: DoRothEA, ENCODE-distal, ReMap
- IL4I1: ENCODE-distal, ENCODE-proximal
- DEXI: ENCODE-proximal
- NEURL2: ENCODE-proximal
- IGFL1: ENCODE-distal
- APBB1IP: DoRothEA, ENCODE-distal, ReMap
- CSF2: ENCODE-distal
- LYPD3: ENCODE-distal
- RAET1G: ENCODE-distal
- G0S2 (G0/G1 switch 2): ENCODE-distal
- GNGT2: ENCODE-proximal
- CASP14: ENCODE-distal
- MAST3: ENCODE-distal
- ABCA7: ENCODE-proximal
- ELAPOR1: ENCODE-distal
- HLA-DQA1: ENCODE-distal
- LAMA3: ENCODE-distal
- KRT6A: ENCODE-distal
- MMP10: ENCODE-distal
- PSMB9: ENCODE-distal
- SERPINB10: ENCODE-distal
- GPR15LG: ENCODE-distal
- DNM2: ENCODE-proximal
- IL2RG: ENCODE-distal
- GALNT10: DoRothEA, ENCODE-proximal, ReMap
- GSC: ENCODE-distal
- FAM25G: ENCODE-distal
- RGS12: ENCODE-distal
- CTSA: ENCODE-proximal
- SLC45A2: ENCODE-distal
- KIFAP3: ENCODE-proximal
- HOMEZ: ENCODE-proximal
- ICAM3: ENCODE-distal
- ZNF8: ENCODE-proximal
- NAGLU: ENCODE-proximal
- SH3BP1: ENCODE-distal
- CCNK: ENCODE-distal
- ECE1: DoRothEA, ENCODE-proximal, ReMap
- TP53AIP1: ENCODE-distal
- RNASE7: ENCODE-distal
- CD300A: ENCODE-proximal
- KRT75: ENCODE-distal
- GH1: ENCODE-proximal
- ALS2CL: ENCODE-distal
- MUC17: ENCODE-proximal
- RECQL5: ENCODE-distal
- CSK: DoRothEA, ENCODE-proximal, ReMap
- HOXC6: ENCODE-distal
- LY86: ENCODE-distal, ENCODE-proximal
- TLR1: ENCODE-distal, ENCODE-proximal
- KSR1: DoRothEA, ENCODE-proximal, HOCOMOCO, ReMap
- GCSAM: ENCODE-proximal
- PLD1: ARACNe-GTEx, DoRothEA, ENCODE-proximal, ReMap
- LITAF: DoRothEA, ENCODE-distal, ReMap
- TRAF3IP3: ENCODE-distal
- DNMT1: DoRothEA, ENCODE-proximal, ReMap
- PTPN7: ENCODE-proximal
- PPTC7: ENCODE-proximal
- SH3RF2 (SH3 domain containing ring finger 2): ENCODE-distal
- IVL: ENCODE-distal
- UNC13D: ENCODE-proximal
- CHD3: ENCODE-distal
- IRF6: ENCODE-distal
- TNFRSF8: ARACNe-GTEx, DoRothEA, ENCODE-proximal, ReMap
- YAP1: ENCODE-distal
- HAS3: ENCODE-distal
- ZCCHC7 (zinc finger CCHC-type containing 7): DoRothEA, ENCODE-distal, ReMap
- P2RY11: ENCODE-distal, ENCODE-proximal
- TNS4: ENCODE-distal
- NEDD4L: DoRothEA, ENCODE-proximal, ReMap
- NAPSA: ENCODE-distal
- ZNF365 (zinc finger protein 365): DoRothEA, ENCODE-distal, ENCODE-proximal, ReMap
- ANXA8: ENCODE-distal
- MLPH: ENCODE-distal
- SEC14L2: ENCODE-proximal
- IL1RN: ENCODE-distal
- CAPS: ENCODE-distal
- IRAG2: ENCODE-distal
- TFRC (transferrin receptor): ENCODE-proximal
- RIPOR3: ENCODE-distal
- SRC (SRC proto-oncogene, non-receptor tyrosine kinase): DoRothEA, ENCODE-proximal, ReMap
- TMC6: DoRothEA, ENCODE-proximal, ReMap
- THSD4: ENCODE-distal
- CYTIP: ENCODE-distal
- SGPL1: ENCODE-distal
- IL1R2: ENCODE-distal
- GPR132: ENCODE-distal, ENCODE-proximal
- SOX15: ENCODE-distal
- FUT3: ENCODE-distal
- ERCC1: DoRothEA, ENCODE-distal, ReMap
- ANGPTL6: ENCODE-proximal
- BMP7 (bone morphogenetic protein 7): ENCODE-distal
- APLP2: ENCODE-distal
